ZNF837: pathway-derived functional interactions
Reactome functional interaction network. Organism: Homo sapiens.

ZNF837 is acted on by [expression control] GABPA, PAX5.